Enzyme: EFM4
Species: Saccharomyces cerevisiae
Database: iPTMnet
Note: the organism is that of the substrates

Substrates (methylation sites) (1):
- TEF1 (translation elongation factor EF-1 alpha): K316 (UniProt); PMID 22522802, 24517342
